Ubc13: the Lys63 ubiquitin chain building machine
Ubc13: the Lys63 ubiquitin chain building machine. Curtis D. Hodge, et al. Oncotarget. 2016 Sep 27;7(39):64471-64504. PMC5325457, F5

In the canonical NF-κB pathway, receptor activation (left of dashed line), the TNFα stimulates TNFR in a Ubc13 dependent manner that either leads to NF-κB activation or apoptosis. IL-1β stimulation of IL-1R and stimulation of TLRs lead to NF-κB activation in a Ubc13-dependent way. In the noncanonical NF-κB pathway receptor activation (right of dashed line) CD40L stimulation of CD40 involves Ubc13-dependent Lys63-linked ubiquitin chains and leads to p52/RelB (NF-κB) activation. TGFβ stimulation of TβRI/II activates JNK, p38 and TAK1 through Ubc13-dependent activity. The E3 ligases that participate with Ubc13 are colored orange.

Automatic matches of the figure's words to Homo sapiens gene names (unchecked): CD40, TRAF3, TRAF6, TRAF2, TRADD, IRAK4, IRAK1, TAB2, TAB3, RNF8, FADD
